MNXR133773: NADH:quinone oxidoreductase

Reaction: NADH (MNXM10) + H(+) (MNXM1) + 1,4-benzoquinone (MNXM740100) = hydroquinone (MNXM376) + NAD(+) (MNXM8)
Mass and charge balanced.
Compounds:
- NADH (MNXM10; chebi:57945), C21H27N7O14P2, charge -2, SMILES NC(=O)C1=CN([C@@H]2O[C@H](COP(=O)([O-])OP(=O)([O-])OC[C@H]3O[C@@H](N4C=NC5=C4N=CN=C5N)[C@H](O)[C@@H]3O)[C@@H](O)[C@H]2O)C=CC1
- H(+) (MNXM1; mnx:PROTON), H, charge 1, SMILES [H+]
- 1,4-benzoquinone (MNXM740100; chebi:16509), C6H4O2, charge 0, SMILES O=C1C=CC(=O)C=C1
- hydroquinone (MNXM376; chebi:17594), C6H6O2, charge 0, SMILES OC1=CC=C(O)C=C1
- NAD(+) (MNXM8; chebi:57540), C21H26N7O14P2, charge -1, SMILES NC(=O)C1=CC=C[N+]([C@@H]2O[C@H](COP(=O)([O-])OP(=O)([O-])OC[C@H]3O[C@@H](N4C=NC5=C4N=CN=C5N)[C@H](O)[C@@H]3O)[C@@H](O)[C@H]2O)=C1
EC numbers: 1.1.1.328 (nicotine blue oxidoreductase); 1.11.1.1 (NADH peroxidase); 1.6.5.2 (NAD(P)H dehydrogenase (quinone))

The same reaction in each source database:
- Rhea 60660: 1,4-benzoquinone + NADH + H(+) = hydroquinone + NAD(+)
- SABIO-RK 8635: NADH + H+ + 1,4-Benzoquinone = NAD+ + Hydroquinone
- ModelSEED rxn07251 (NADH:quinone oxidoreductase; R07358; R_NADH_quinone_oxidoreductase): NADH + H+ + Chinone = NAD + Quinol
- ModelSEED rxn31517 (R_NADH_quinone_oxidoreductase; NADH:quinone oxidoreductase; R_R07358_c): NAD + Quinol = NADH + H+ + Chinone
